Schematic representation of the metabolic adaptations corresponding to major transcript changes in imW leaf sectors
Chloroplast Photooxidation-Induced Transcriptome Reprogramming in Arabidopsis immutans White Leaf Sectors. Maneesha R. Aluru, et al. Plant Physiol. 2009 Jun;150(2):904-923. PMC2689989, F7

Schematic representation of the metabolic adaptations corresponding to major transcript changes in imW leaf sectors. See text for details. Red arrows indicate up-regulation, while blue arrows indicate down-regulation of metabolic pathways and/or steps in the metabolic pathway. Dashed lines represent hypothetical changes occurring in the imW tissues. Circles represent transporters: 1, sugar transporter; 2, metabolite transporter; 3, ATP/ADP translocator; 4, amino acid or oligopeptide transporter. ETC, Electron transport chain; OPPP, oxidative pentose-P pathway.
